MNXR95761: Aldehyde dehydrogenase nonanal NAD

Reaction: NADH (MNXM10) + nonanoate (MNXM12480) + 2 H(+) (MNXM1) = nonanal (MNXM19927) + NAD(+) (MNXM8) + H2O (WATER)
Mass and charge balanced.
Compounds:
- NADH (MNXM10; chebi:57945), C21H27N7O14P2, charge -2, SMILES NC(=O)C1=CN([C@@H]2O[C@H](COP(=O)([O-])OP(=O)([O-])OC[C@H]3O[C@@H](N4C=NC5=C4N=CN=C5N)[C@H](O)[C@@H]3O)[C@@H](O)[C@H]2O)C=CC1
- nonanoate (MNXM12480; chebi:32361), C9H17O2, charge -1, SMILES CCCCCCCCC(=O)[O-]
- H(+) (MNXM1; mnx:PROTON), H, charge 1, SMILES [H+]
- nonanal (MNXM19927; chebi:84268), C9H18O, charge 0, SMILES CCCCCCCCC=O
- NAD(+) (MNXM8; chebi:57540), C21H26N7O14P2, charge -1, SMILES NC(=O)C1=CC=C[N+]([C@@H]2O[C@H](COP(=O)([O-])OP(=O)([O-])OC[C@H]3O[C@@H](N4C=NC5=C4N=CN=C5N)[C@H](O)[C@@H]3O)[C@@H](O)[C@H]2O)=C1
- H2O (WATER; mnx:WATER), H2O, charge 0, SMILES [H]O[H]
EC numbers: 1.2.1.3 (aldehyde dehydrogenase (NAD(+))); 1.2.1.5 (aldehyde dehydrogenase [NAD(P)(+)])

The same reaction in each source database:
- BiGG ALDD9 (Aldehyde dehydrogenase nonanal NAD): 2 H+ + Nicotinamide adenine dinucleotide - reduced + Nonanoate C9H17O2 = H2O H2O + Nicotinamide adenine dinucleotide + Nonanal C9H18O
- Rhea 69759: nonanal + NAD(+) + H2O = nonanoate + NADH + 2 H(+)
- SABIO-RK 14943: NAD+ + H2O + Nonanal = NADH + H+ + Nonanoate
- ModelSEED rxn09977 (aldehyde dehydrogenase [NAD(P)+]; ALDEHYDE-DEHYDROGENASE-NADORNOP+-RXN.c.metaexp.CPD-8491_CPD-8505_NAD_NADH; ALDH; aldehyde dehydrogenase (nonanal, NAD); aldehyde:NAD(P)+ oxidoreductase): H2O + NAD + nonanal = NADH + 2 H+ + Nonanoate
